Target: SMU1
Organism: Homo sapiens
Identifier: Q2TAY7
Protein name: WD40 repeat-containing protein SMU1

Regulation collected from pathway and interaction resources:
- Binding partners, no direction known: GRB2 [DOMINO, NetPath, SPIKE; PMID 12577067]; IK [HINT, HuRI, IntAct, Lit-BM-17; PMID 28781166, 31076555, 33961781, 34694367, 38778104, 22365833, 28514442, 32296183, 26186194]; MRFAP1L1 [HINT, HuRI, IntAct; PMID 33961781, 21516116, 25416956, 32296183]

Intercellular roles and location: intracellular
NetPath pathways: Epidermal growth factor receptor (EGFR)